UDP-N-acetyl-alpha-D-glucosamine biosynthesis in Cereibacter sphaeroides (strain ATCC 17025 / ATH 2.4.3) (Rhodobacter sphaeroides)

Class: Nucleotide-sugar biosynthesis

Sub-pathway: N-acetyl-alpha-D-glucosamine 1-phosphate from alpha-D-glucosamine 6-phosphate (route II)
Step 2 of 2: Bifunctional protein GlmU, gene glmU (Rsph17025_2016), UniProt A4WU43, EC 2.7.7.23, 2.3.1.157
  alpha-D-glucosamine 1-phosphate + acetyl-CoA = N-acetyl-alpha-D-glucosamine 1-phosphate + CoA + H(+) [RHEA:13725]
  N-acetyl-alpha-D-glucosamine 1-phosphate + UTP + H(+) = UDP-N-acetyl-alpha-D-glucosamine + diphosphate [RHEA:13509]
  Cofactors: Mg(2+)
  Location: Cytoplasm
  Evidence for the pathway: by sequence model

Sub-pathway: UDP-N-acetyl-alpha-D-glucosamine from N-acetyl-alpha-D-glucosamine 1-phosphate
Step 1 of 1: Bifunctional protein GlmU, gene glmU (Rsph17025_2016), UniProt A4WU43, EC 2.7.7.23, 2.3.1.157
  alpha-D-glucosamine 1-phosphate + acetyl-CoA = N-acetyl-alpha-D-glucosamine 1-phosphate + CoA + H(+) [RHEA:13725]
  N-acetyl-alpha-D-glucosamine 1-phosphate + UTP + H(+) = UDP-N-acetyl-alpha-D-glucosamine + diphosphate [RHEA:13509]
  Cofactors: Mg(2+)
  Location: Cytoplasm
  Function: Catalyzes the last two sequential reactions in the de novo biosynthetic pathway for UDP-N-acetylglucosamine (UDP-GlcNAc). The C-terminal domain catalyzes the transfer of acetyl group from acetyl coenzyme A to glucosamine-1-phosphate (GlcN-1-P) to produce N-acetylglucosamine-1-phosphate (GlcNAc-1-P), which is converted into UDP-GlcNAc by the transfer of uridine 5-monophosphate (from uridine 5-triphosphate), a reaction catalyzed by the N-terminal domain.
  Evidence for the pathway: by sequence model
